Regulated operon: yozM
Species: Bacillus subtilis 168
Database: DBTBS 4.1

Genes
Genes Synonyms Direction Genome position Function COG ID
yozM
+ 2065042..2065377

 

Operon evidence: Upstream and downstream genes are on the opposite strand
Reference: Au N, et al. (2005)

Promoters

Binding factor Regulation Location Absolute position Binding seq.(cis-element) Experimental evidence
LexA Negative ND 2064897..2064920 TCAACAGAACAAACGTTCCTTATT Au N, et al. (2005): GS
LexA Negative ND 2064927..2064950 AGATCAGAACAAAAGTTCGATGTA Au N, et al. (2005): GS

Terminator

Terminator sequence Absolute position Position from stop codon Free energy [kcal/mol] Downstream of
CAGCAATTAAAACTGGACGTTAAAAAACATTAGTTATTCTTTATTTTTTTT
          >>>>>>>>>>>    <<<<<<<<<<
2065394..2065418
17..41
-5.6
yozM
